Pathway figure: Overall metabolism of citrulline in the urea cycle and of calcitroic acid secretion into the bile
Paper: Quantitative Metabolomic Analysis of Urinary Citrulline and Calcitroic Acid in Mice after Exposure to Various Types of Ionizing Radiation. Maryam Goudarzi, et al. Int J Mol Sci. 2016 May;17(5):782. PMC4881599, F6

Caption: Overall metabolism of citrulline in the urea cycle and of calcitroic acid secretion into the bile. Citrulline is an important intermediate of the urea cycle in the liver and is primarily synthesized from arginine and glutamine in the enterocytes. Citrulline is essential for the synthesis of arginine, which in turn produces nitric oxide. On the other hand, calcitroic acid has a less defined biological role. Calcitroic acid is an end product of 1α,25-(OH)2D3 metabolism through a C-24 oxidation by mitochondrial CYP24 enzyme and is secreted into the bile []. Osteoblasts, kidneys and intestine metabolize 1α,25-(OH)2D3 through this oxidation pathway, which is an important regulatory pathway for dihydroxyvitamin-D3.
